N(7)-methylguanine-tRNA biosynthesis in Metamycoplasma hominis (strain ATCC 23114 / DSM 25592 / NBRC 14850 / NCTC 10111 / PG21) (Mycoplasma hominis)

Class: tRNA modification

Member: tRNA (guanine-N(7)-)-methyltransferase, gene trmB (MHO_4250), UniProt Q9F411, EC 2.1.1.33
  guanosine(46) in tRNA + S-adenosyl-L-methionine = N(7)-methylguanosine(46) in tRNA + S-adenosyl-L-homocysteine [RHEA:42708]
  Function: Catalyzes the formation of N(7)-methylguanine at position 46 (m7G46) in tRNA.
  Evidence for the pathway: by sequence model
